Regulon: Bxe_B1375 regulon
Species: Burkholderia xenovorans LB400
Database: RegPrecise 3
Regulator family: GntR/Others
Regulator locus tag: Bxe_B1375
Regulog: Bxe_B1375 - Burkholderia
Regulator type: Transcription factor
Size: 9 genes in 1 operons
Method: comparative genomics reconstruction; positions are relative to the first gene's start codon

Regulated operons:
- Bxe_B1367-Bxe_B1368-Bxe_B1369-Bxe_B1370-Bxe_B1371-Bxe_B1372-Bxe_B1373-Bxe_B1374-Bxe_B1375. Site: ACTTGTATTCAAGA at -34 (score 5.1). Genes: Bxe_B1367: Amidase family protein; Bxe_B1368: Bmp family protein; Bxe_B1369: Ribose ABC transport system, permease protein RbsC (TC 3.A.1.2.1); Bxe_B1370: Ribose ABC transport system, permease protein RbsC (TC 3.A.1.2.1); Bxe_B1371: Isochorismatase (EC 3.3.2.1); Bxe_B1372: sugar ABC transporter, ATP-binding protein; Bxe_B1373: Isochorismatase family protein; Bxe_B1374: hypothetical protein; Bxe_B1375: Transcriptional regulator, GntR family.
